Organism: Homo sapiens

Ligands in cell-cell communication lists:
SLURP1 (Secreted Ly-6/uPAR-related protein 1): listed by CellChatDB (via LIANA), CellChatDB v2, OmniPath ligrecextra; SLURP signalling; secreted signaling; KEGG: hsa04080
SLURP2 (Secreted Ly-6/uPAR domain-containing protein 2): listed by CellChatDB (via LIANA), CellChatDB v2, OmniPath ligrecextra; SLURP signalling; secreted signaling; KEGG: hsa04080
Acetylcholine: listed by MEBOCOST, MetaLinksDB; metabolite receptor; metabolite activation; score 954; PMID 29785025
Ach (made or released through CHAT+SLC18A3): listed by NeuronChatDB; Neurotransmitter
Pipecuronium: listed by MetaLinksDB; metabolite inhibition; score 800
Procaine: listed by MetaLinksDB; metabolite inhibition; score 800
Rocuronium: listed by MetaLinksDB; metabolite inhibition; score 955

Receptor: CHRNA2
Protein name: Neuronal acetylcholine receptor subunit alpha-2